LINC00924 (Homo sapiens): relations recorded in Comparative Toxicogenomics Database

LINC00924 is affected by bisphenol A [PMID 31601247]; propofol [PMID 35238236].